A lipid-related gene of Mus musculus (LIPID MAPS Proteome Database).

Function: Shelters ceramides and diacylglycerol lipids inside its START domain and mediates the intracellular trafficking of ceramides and diacylglycerol lipids in a non-vesicular manner. {ECO:0000250}.
Ptm: Phosphorylation on Ser-132 decreases the affinity toward phosphatidylinositol 4-phosphate at Golgi membranes and reduces ceramide transfer activity. Inactivated by hyperphosphorylation of serine residues by CSNK1G2/CK1 that triggers dissociation from the Golgi complex, thus down-regulating ER-to-Golgi transport of ceramide and sphingomyelin synthesis (By similarity). {ECO:0000250}.
Similarity: Contains 1 PH domain. {ECO:0000255 PROSITE- ProRule:PRU00145}.
Similarity: Contains 1 START domain. {ECO:0000255 PROSITE- ProRule:PRU00197}.
Subcellular Location: Cytoplasm {ECO:0000250}. Golgi apparatus {ECO:0000250}. Endoplasmic reticulum {ECO:0000250}. Note=Preferentially localized to the Golgi apparatus. {ECO:0000250}.
Subunit: Interacts with VAPA and VAPB. Interaction with VAPB is less efficient than with VAPA (By similarity). Interacts with COL4A3. {ECO:0000250}.
Reactome pathways: Metabolism; Metabolism of lipids and lipoproteins; Sphingolipid de novo biosynthesis; Sphingolipid metabolism
GO function: ceramide binding (ISS); ceramide transporter activity (ISS); kinase activity (IDA); phosphatidylinositol-4-phosphate binding (IEA)
GO process: cell morphogenesis (IMP); cell proliferation (IMP); ceramide metabolic process (IMP); endoplasmic reticulum organization (IMP); ER to Golgi ceramide transport (ISS); heart morphogenesis (IMP); in utero embryonic development (IMP); lipid homeostasis (IMP); mitochondrion morphogenesis (IMP); muscle contraction (IMP); phosphorylation (IDA); response to endoplasmic reticulum stress (IMP); signal transduction (IMP)
GO component: cytosol (IDA); endoplasmic reticulum (IEA); Golgi apparatus (ISS); mitochondrion (IDA); nucleus (IEA); perinuclear region of cytoplasm (IEA)
Domains: Pleckstrin homology domain; Pleckstrin homology-like domain; START-like domain; START_lipid-bd_dom

Name of this entry: Col4a3bp, collagen, type IV, alpha 3 (Goodpasture antigen) binding protein (Mus musculus).